A KEGG ortholog group

[Functional classification]
* KEGG Orthology (KO) > Not Included in Pathway or Brite > Unclassified: metabolism > Amino acid metabolism

Name of this ortholog: glutamine amidotransferase
KEGG ortholog K18802
Symbol: DUG3

[Genes in model organisms]
* Saccharomyces cerevisiae (budding yeast): DUG3

[Cross-references]
* COG: COG0121

[References]
* Ganguli D et al. The alternative pathway of glutathione degradation is mediated by a novel protein complex involving three new genes in Saccharomyces cerevisiae. Genetics 175:1137-51 (2007) PMID:17179087
